Curated chemical-gene interactions, Comparative Toxicogenomics Database
Organism: Homo sapiens

The compound results in increased expression of protein:
- FGF21 (PMID 8774986)
- HRH2 (PMID 15961859)
- PRL (PMID 8104296)

The compound results in decreased activity of protein:
- BRAF (PMID 20823850)
- SLC22A3 (PMID 16141367)

The compound results in increased expression of mRNA:
- CTNNB1 (PMID 31563592)
- TMPRSS2 (PMID 32808185)

The compound affects the expression of mRNA:
- HLA-DMB, HLA-E (PMID 25811541)

The compound affects the expression of protein:
- GAST (PMID 12503773)

Interactions in context:
- the compound binds to and results in decreased activity of CA12 protein (PMID 30344913)
- the compound binds to and results in decreased activity of CA2 protein (PMID 30344913)
- the compound binds to and results in decreased activity of CA6 protein (PMID 30344913)
- the compound binds to and results in decreased activity of CA7 protein (PMID 30344913)
- the compound inhibits the reaction [Histamine inhibits the reaction [Lipopolysaccharides results in increased expression of CD80 protein]] (PMID 12538815)
- the compound inhibits the reaction [Dizocilpine Maleate results in decreased expression of CTNNB1 mRNA] (PMID 31563592)
- the compound inhibits the reaction [CYP2C19 gene affects the susceptibility to Lansoprazole] (PMID 15963082)
- [the compound co-treated with Sucralfate] results in increased expression of FGF2 mRNA (PMID 17717918)
- the compound inhibits the reaction [[Dimaprit binds to and results in increased activity of HRH2 protein] which results in increased expression of FOS mRNA] (PMID 9187264)
- the compound inhibits the reaction [[Histamine binds to and results in increased activity of HRH2 protein] which results in increased expression of FOS mRNA] (PMID 9187264)
- the compound inhibits the reaction [Dizocilpine Maleate results in decreased phosphorylation of and results in increased activity of GSK3B protein] (PMID 31563592)
- the compound inhibits the reaction [Dizocilpine Maleate results in increased expression of GSK3B mRNA] (PMID 31563592)
- the compound binds to and results in decreased activity of HRH2 protein (PMID 9681472)
- [the compound binds to and results in decreased activity of HRH2 protein] which affects the susceptibility to Metformin (PMID 16632449)
- the compound inhibits the reaction [Histamine inhibits the reaction [IL18 protein results in increased expression of ICAM1 protein]] (PMID 11752121, 12364868)
- the compound inhibits the reaction [Histamine inhibits the reaction [Lipopolysaccharides results in increased expression of ICAM1 protein]] (PMID 12538815)
- the compound inhibits the reaction [Histamine inhibits the reaction [IL18 protein results in increased expression of IFNG protein]] (PMID 11752121, 12364868)
- the compound inhibits the reaction [Histamine inhibits the reaction [IL18 protein results in decreased expression of IL10 protein]] (PMID 11752121)
- the compound inhibits the reaction [Histamine inhibits the reaction [IL18 protein results in increased expression of [IL12A protein binds to IL12B protein]]] (PMID 11752121, 12364868)
- the compound inhibits the reaction [Cimetidine results in increased expression of IL18 protein] (PMID 16723495)
- the compound inhibits the reaction [Histamine inhibits the reaction [IL18 protein results in increased expression of TNF protein]] (PMID 11752121)
- [the compound co-treated with Sucralfate] results in decreased expression of IL1B mRNA (PMID 17717918)
- the compound inhibits the reaction [Histamine results in increased phosphorylation of MAPK1 protein] (PMID 17656145)
- the compound inhibits the reaction [Histamine results in increased phosphorylation of MAPK3 protein] (PMID 17656145)
- the compound inhibits the reaction [Histamine results in increased expression of MMP1 mRNA] (PMID 17656145)
- the compound inhibits the reaction [Histamine results in increased secretion of MMP1 protein] (PMID 17656145)
- the compound inhibits the reaction [SLC19A3 protein results in increased uptake of Metformin] (PMID 26528626)
- the compound inhibits the reaction [SLC19A3 protein results in increased uptake of Thiamine] (PMID 26528626)
- SLC19A3 protein results in increased uptake of the compound (PMID 26528626)
- the compound inhibits the reaction [SLC22A1 protein results in increased uptake of 1-Methyl-4-phenylpyridinium] (PMID 16141367)
- SLC22A1 protein affects the transport of the compound (PMID 16141367)
- the compound inhibits the reaction [SLC22A2 protein affects the transport of Tetraethylammonium] (PMID 15496291)
- the compound inhibits the reaction [SLC22A2 protein results in increased uptake of 1-Methyl-4-phenylpyridinium] (PMID 16141367)
- the compound inhibits the reaction [SLC22A2 protein results in increased uptake of 4-(4-dimethylaminostyryl)-1-methylpyridinium] (PMID 21599003)
- SLC22A2 protein results in increased uptake of the compound (PMID 16006492)
- the compound inhibits the reaction [SLC22A3 protein affects the transport of 1-Methyl-4-phenylpyridinium] (PMID 16141367)
- the compound inhibits the reaction [SLC22A3 protein results in increased uptake of 1-Methyl-4-phenylpyridinium] (PMID 16141367)
- estrone sulfate inhibits the reaction [SLC22A8 protein results in increased uptake of the compound] (PMID 15496291)
- the compound inhibits the reaction [SLC22A8 protein affects the transport of estrone sulfate] (PMID 15496291)
- Probenecid inhibits the reaction [SLC22A8 protein affects the transport of the compound] (PMID 16006492)
- SLC22A8 protein results in increased uptake of the compound (PMID 15496291, 16006492)
- the compound inhibits the reaction [SLC47A1 protein results in increased uptake of 1-Methyl-4-phenylpyridinium] (PMID 22419765)
- the compound inhibits the reaction [SLC47A2 protein results in increased uptake of 1-Methyl-4-phenylpyridinium] (PMID 22419765)
- the compound inhibits the reaction [Histamine inhibits the reaction [Lipopolysaccharides results in increased expression of TNF protein]] (PMID 12538815)

Effects on cell and tissue processes:
- the compound affects histamine secretion mediated by immunoglobulin (PMID 7837407)
- the compound inhibits the reaction [Dizocilpine Maleate results in increased positive regulation of cell death], in Neural Stem Cells, Cell Line, Tumor (PMID 31563592)
- [the compound co-treated with Chlorpheniramine] results in increased regulation of blood pressure, in Cardiovascular System (PMID 12632613)
- the compound results in decreased regulation of heart rate, in Heart (PMID 1348751)
- [the compound binds to and results in decreased activity of HRH2 protein] inhibits the reaction [Morphine results in increased vasodilation], in Veins (PMID 8941028)

Compound: Famotidine (MeSH D015738)
